RHEA:10684: protein-tyrosine-phosphatase (part 2 of 2)

Enzyme classification: EC 3.1.3.48, protein-tyrosine-phosphatase
Equation: O-phospho-L-tyrosyl-[protein] + H2O = L-tyrosyl-[protein] + phosphate
Participants:
- O-phospho-L-tyrosyl-[protein]: GENERIC:20101; reactive part L-tyrosine-phosphate residue (CHEBI:61978)
- H2O [water]: CHEBI:15377; formula H2O, charge 0; SMILES O
- L-tyrosyl-[protein]: GENERIC:10136; reactive part L-tyrosine residue (CHEBI:46858)
- phosphate [hydrogenphosphate]: CHEBI:43474; formula HO4P, charge -2; SMILES O=P([O-])([O-])O
Reaction SMILES (left to right): *N[C@@H](CC1=CC=C(OP(=O)([O-])[O-])C=C1)C(*)=O.[H]O[H]>>*N[C@@H](CC1=CC=C(O)C=C1)C(*)=O.O=P([O-])([O-])O
Status: approved, chemically balanced.
Gene Ontology function: GO:0004725 protein tyrosine phosphatase activity
Cross-references: EcoCyc PROTEIN-TYROSINE-PHOSPHATASE-RXN; MetaCyc PROTEIN-TYROSINE-PHOSPHATASE-RXN; KEGG R02585

- Saccharomyces cerevisiae (strain ATCC 204508 / S288c) (Baker's yeast): MIH1, M-phase inducer phosphatase (P23748; by similarity); PTP1, Tyrosine-protein phosphatase 1 (P25044; by sequence model); PTP2, Tyrosine-protein phosphatase 2 (P29461; by sequence model); PPS1, Dual specificity protein phosphatase PPS1 (P38148; by sequence model); MSG5, Tyrosine-protein phosphatase MSG5 (P38590; by sequence model); PTP3, Tyrosine-protein phosphatase 3 (P40048; by sequence model); YER134C, Putative magnesium-dependent phosphatase YER134C (P40081); LTP1, Low molecular weight phosphotyrosine protein phosphatase (P40347; experimental; PMID:7629177); SDP1, Dual-specificity protein phosphatase SDP1 (P40479; by sequence model); OCA1, Putative tyrosine-protein phosphatase OCA1 (P50946); CDC14, Tyrosine-protein phosphatase CDC14 (Q00684; experimental; PMID:15128740, PMID:9295359); YVH1, Tyrosine-protein phosphatase YVH1 (Q02256; physiological direction left-to-right; experimental; PMID:1334559); OCA6, Putative tyrosine-protein phosphatase OCA6 (Q12454)
- Staphylococcus aureus: ptpA, Low molecular weight protein-tyrosine-phosphatase PtpA (P0C5D2; experimental; PMID:12193638); ptpB, Low molecular weight protein-tyrosine-phosphatase PtpB (P0C5D3; experimental; PMID:12193638); capC, Putative tyrosine-protein phosphatase CapC (P39852)
- Staphylococcus aureus (strain Newman): ptpA, Low molecular weight protein-tyrosine-phosphatase PtpA (A0A0H3K9F2; experimental; PMID:26679607)
- Trypanosoma cruzi (strain CL Brener): PLR-1, Protein tyrosine phosphatase PRL-1 (Q4CUJ8; experimental; PMID:16151248)
- Ustilaginoidea virens (Rice false smut fungus) (Villosiclava virens): SCRE6, Mitogen-activated protein kinase tyrosine phosphatase SCRE6 (A0A8E5MH76; experimental; PMID:35639755)
- Vaccinia virus (strain Western Reserve) (VACV) (Vaccinia virus (strain WR)): OPG106, Dual specificity protein phosphatase OPG106 (P07239; experimental; PMID:1848923)
- Variola virus (isolate Human/India/Ind3/1967) (VARV) (Smallpox virus): OPG106, Dual specificity protein phosphatase OPG106 (P0DOQ5; experimental; PMID:16793284, PMID:17505108)
- Xenopus laevis (African clawed frog): cdc25-1-a, M-phase inducer phosphatase 1-A (P30308; physiological direction left-to-right; by similarity); cdc25-1-b, M-phase inducer phosphatase 1-B (P30309; physiological direction left-to-right; by similarity); cdc25-2, M-phase inducer phosphatase 2 (P30310); cdc25-3, M-phase inducer phosphatase 3 (P30311); dusp29, Dual specificity phosphatase 29 (Q4KL92; by similarity); dusp22, Dual specificity protein phosphatase 22 (Q6GQJ8); ssh, Protein phosphatase Slingshot homolog (Q6IVY4; by sequence model); dusp1-b, Dual specificity protein phosphatase 1-B (Q90W58; by similarity); dusp1-a, Dual specificity protein phosphatase 1-A (Q91790; experimental; PMID:11854404, PMID:7593328); pten, Phosphatidylinositol 3,4,5-trisphosphate 3-phosphatase and dual-specificity protein phosphatase PTEN (Q9PUT6; physiological direction left-to-right; by similarity)
- Yersinia enterocolitica: yopH, Tyrosine-protein phosphatase YopH (P15273; experimental; PMID:2166336)
- Yersinia pseudotuberculosis serotype I (strain IP32953): yopH, Tyrosine-protein phosphatase YopH (P08538; experimental; PMID:1705028)
- Acanthamoeba polyphaga mimivirus (APMV): MIMI_R622, Putative tyrosine-protein phosphatase R622 (Q5UR74)
- Acinetobacter johnsonii: ptp, Low molecular weight protein-tyrosine-phosphatase Ptp (O52787)
- Aedes aegypti (Yellowfever mosquito) (Culex aegypti): Putative receptor-type tyrosine-protein phosphatase mosPTP-1 (A0A6I8TCE0; by sequence model)
- Amsacta moorei entomopoxvirus (AmEPV): AMV078, Putative tyrosine-protein phosphatase AMV078 (Q9EMX1; by sequence model)
- Anolis carolinensis (Green anole) (American chameleon): DUSP29, Dual specificity phosphatase 29 (P0C598; by similarity)
- Autographa californica nuclear polyhedrosis virus (AcMNPV): PTP, Tyrosine-protein phosphatase (P24656; by sequence model)
- Bacillus subtilis (strain 168): yfkJ, Low molecular weight protein-tyrosine-phosphatase YfkJ (O35016); ywqE, Tyrosine-protein phosphatase YwqE (P96717)
- Bos taurus (Bovine): PTP4A3, Protein tyrosine phosphatase type IVA 3 (A2VDT1); CDC25C, M-phase inducer phosphatase 3 (A5D7P0; physiological direction left-to-right; by similarity); ACP3, Prostatic acid phosphatase (A6H730; by similarity); CDC25A, M-phase inducer phosphatase 1 (A7MBD1; physiological direction left-to-right; by similarity); PTPRF, Receptor-type tyrosine-protein phosphatase F (A7MBJ4; by sequence model); DUSP29, Dual specificity phosphatase 29 (P0C591; by similarity); ACP1, Low molecular weight phosphotyrosine protein phosphatase (P11064; physiological direction left-to-right; curator inference; PMID:8319676); DUSP10, Dual specificity protein phosphatase 10 (Q0IID7; by similarity); DUSP26, Dual specificity protein phosphatase 26 (Q17QJ3; by sequence model); DUSP14, Dual specificity protein phosphatase 14 (Q17QM8; by sequence model); DUSP6, Dual specificity protein phosphatase 6 (Q2KJ36); PGP, Phosphoglycolate phosphatase (Q2T9S4; by similarity); EYA2, Protein phosphatase EYA2 (Q58DB6; by similarity); DUSP18, Dual specificity protein phosphatase 18 (Q5BIP9; by sequence model)
- Callorhinchus milii (Ghost shark): dusp29, Dual specificity phosphatase 29 (P0C5A2; by similarity)
- Candida albicans (strain WO-1) (Yeast): CPP1, Probable tyrosine-protein phosphatase (P43078; by sequence model)
- Candida glabrata (strain ATCC 2001 / BCRC 20586 / JCM 3761 / NBRC 0622 / NRRL Y-65 / CBS 138) (Yeast) (Nakaseomyces glabratus): OCA1, Putative tyrosine-protein phosphatase OCA1 (Q6FSZ8)
- Canis lupus familiaris (Dog) (Canis familiaris): PTEN, Phosphatidylinositol 3,4,5-trisphosphate 3-phosphatase and dual-specificity protein phosphatase PTEN (P60483; physiological direction left-to-right; by similarity); EPM2A, Laforin (Q1M199; by sequence model)
- Chicken anemia virus (isolate Australia/CAU269-7/2000) (CAV): VP2, Dual specificity protein phosphatase VP2 (Q9IZU7)
- Chicken anemia virus (isolate Germany Cuxhaven-1) (CAV): VP2, Dual specificity protein phosphatase VP2 (P69484)
- Chicken anemia virus (isolate Japan 82-2) (CAV): VP2, Dual specificity protein phosphatase VP2 (P54093)
- Chicken anemia virus (isolate USA 26p4) (CAV): VP2, Dual specificity protein phosphatase VP2 (P54092)
- Chicken anemia virus (isolate USA CIA-1) (CAV): VP2, Dual specificity protein phosphatase VP2 (P69485)
- Chlamydomonas moewusii (Chlamydomonas eugametos): VH-PTP13, Dual specificity protein phosphatase (Q39491; by sequence model)
- Culex quinquefasciatus (Southern house mosquito) (Culex pungens): CpipJ_CPIJ014098, Putative receptor-type tyrosine-protein phosphatase mosPTP-1 (B0X4T2; by sequence model)
- Cupriavidus necator (strain ATCC 17699 / DSM 428 / KCTC 22496 / NCIMB 10442 / H16 / Stanier 337) (Ralstonia eutropha): H16_A0669, Putative tyrosine-protein phosphatase H16_A0669 (P40289; by sequence model)
- Cyprinus carpio (Common carp): ptprc, Receptor-type tyrosine-protein phosphatase C (Q9IBD8; by sequence model)
- Danio rerio (Zebrafish) (Brachydanio rerio): cdc14ab, Dual specificity protein phosphatase CDC14AB (A0A0R4IVA4; by sequence model); ptpmt1, Phosphatidylglycerophosphatase and protein-tyrosine phosphatase 1 (A1L293; physiological direction left-to-right; by sequence model); ptprf, Receptor-type tyrosine-protein phosphatase F (A4IFW2; by sequence model); ptpru, Receptor-type tyrosine-protein phosphatase U (B3DK56; by sequence model); dusp22a, Dual specificity protein phosphatase 22-A (Q1LWL2; by similarity); dusp29, Dual specificity phosphatase 29 (Q29RA3; by similarity); dusp22b, Dual specificity protein phosphatase 22-B (Q566R7)
- Debaryomyces hansenii (strain ATCC 36239 / CBS 767 / BCRC 21394 / JCM 1990 / NBRC 0083 / IGC 2968) (Yeast) (Torulaspora hansenii): OCA1, Putative tyrosine-protein phosphatase OCA1 (Q6BLZ8)
- Dictyostelium discoideum (Social amoeba): ptpA1-1, Tyrosine-protein phosphatase 1 (P34137; by sequence model); ptpB, Tyrosine-protein phosphatase 2 (P34138; by sequence model); ptpC, Tyrosine-protein phosphatase 3 (P54637; by sequence model); DG1060, Probable tyrosine-protein phosphatase DG1060 (Q1ZXG8); DDB_G0292024, Probable protein tyrosine phosphatase type IVA A (Q54DU9); cdc25, M-phase inducer phosphatase (Q54QM6); DDB_G0283417, Probable dual specificity protein phosphatase DDB_G0283417 (Q54R42; by sequence model); DDB_G0281963, Probable dual specificity protein phosphatase DDB_G0281963 (Q54T76; by sequence model); mpl3, MAP kinase phosphatase with leucine-rich repeats protein 3 (Q54Y32; by sequence model); DDB_G0273199, Probable rhodanese domain-containing dual specificity protein phosphatase (Q556Y8; by sequence model); DDB_G0271350, Probable dual specificity protein phosphatase DDB_G0271350 (Q55BI8; by sequence model); mpl1, MAP kinase phosphatase with leucine-rich repeats protein 1 (Q55CS7; by sequence model); mpl2, MAP kinase phosphatase with leucine-rich repeats protein 2 (Q55CS8; by sequence model); DDB_G0269404, Probable dual specificity protein phosphatase DDB_G0269404 (Q55E39; by sequence model); acp1, Low molecular weight phosphotyrosine protein phosphatase (Q55GW2); DDB_G0272662, Probable protein tyrosine phosphatase type IVA B (Q86IL4; by sequence model); pteN, Phosphatidylinositol 3,4,5-trisphosphate 3-phosphatase and dual-specificity protein phosphatase PTEN (Q8T9S7; physiological direction left-to-right; by similarity)
- Drosophila virilis (Fruit fly): csw, Tyrosine-protein phosphatase corkscrew (Q24708; by sequence model)
- Equus caballus (Horse): DUSP29, Dual specificity phosphatase 29 (P0C592; by similarity)
- Eremothecium gossypii (strain ATCC 10895 / CBS 109.51 / FGSC 9923 / NRRL Y-1056) (Yeast) (Ashbya gossypii): OCA1, Putative tyrosine-protein phosphatase OCA1 (Q75B37)
- Erwinia amylovora (Fire blight bacteria): amsI, Probable low molecular weight protein-tyrosine-phosphatase AmsI (Q46630)
- Escherichia coli O157:H7: wzb, Low molecular weight protein-tyrosine-phosphatase Wzb (P0AAB3); etp, Low molecular weight protein-tyrosine-phosphatase Etp (P0ACZ3)
- Fowlpox virus (strain NVSL) (FPV): FPV138, Probable dual specificity protein phosphatase H1 homolog (Q9J592; by sequence model)
- Gallus gallus (Chicken): PTPRS, Receptor-type tyrosine-protein phosphatase S (F1NWE3; by sequence model); PTPN1, Tyrosine-protein phosphatase non-receptor type 1 (O13016; by sequence model); DUSP29, Dual specificity phosphatase 29 (P0C597; by similarity); PGP, Phosphoglycolate phosphatase (Q5F4B1; by similarity); ACP1, Low molecular weight phosphotyrosine protein phosphatase (Q5ZKG5); PTPRU, Receptor-type tyrosine-protein phosphatase U (Q6YI48; by sequence model); PTPN11, Tyrosine-protein phosphatase non-receptor type 11 (Q90687; by similarity); PTPRG, Receptor-type tyrosine-protein phosphatase gamma (Q98936; by sequence model); DUSP4, Dual specificity protein phosphatase 4 (Q9PW71; by sequence model); PTPRJ, Receptor-type tyrosine-protein phosphatase eta (Q9W6V5; by sequence model); EYA4, Protein phosphatase EYA4 (Q9YH98; by similarity); EYA3, Protein phosphatase EYA3 (Q9YH99; by similarity); EYA1, Protein phosphatase EYA1 (Q9YHA0; by similarity)
- Gasterosteus aculeatus (Three-spined stickleback): dusp29, Dual specificity phosphatase 29 (P0C5A0; by similarity)
- Invertebrate iridescent virus 3 (IIV-3) (Mosquito iridescent virus): IIV3-067L, Putative tyrosine phosphatase 067L (Q196Z3; by sequence model)
- Invertebrate iridescent virus 6 (IIV-6) (Chilo iridescent virus): IIV6-197R, Putative tyrosine phosphatase 197R (Q91FX3; by sequence model)
- Klebsiella pneumoniae: Putative low molecular weight protein-tyrosine-phosphatase (Q48451)
- Kluyveromyces lactis (strain ATCC 8585 / CBS 2359 / DSM 70799 / NBRC 1267 / NRRL Y-1140 / WM37) (Yeast) (Candida sphaerica): OCA1, Putative tyrosine-protein phosphatase OCA1 (Q6CTE4)
- Macaca fascicularis (Crab-eating macaque) (Cynomolgus monkey): PTP4A1, Protein tyrosine phosphatase type IVA 1 (Q9TSM6; by similarity)
- Macaca nemestrina (Pig-tailed macaque): PTPRN2, Receptor-type tyrosine-protein phosphatase N2 (O02695; by sequence model)
- Mesocricetus auratus (Golden hamster): CDC25C, M-phase inducer phosphatase 3 (P48968; physiological direction left-to-right; by similarity)
- Meyerozyma guilliermondii (strain ATCC 6260 / CBS 566 / DSM 6381 / JCM 1539 / NBRC 10279 / NRRL Y-324) (Yeast) (Candida guilliermondii): OCA1, Putative tyrosine-protein phosphatase OCA1 (A5DE24)
- Microplitis demolitor bracovirus (isolate Webb) (MdBV): N3, Probable tyrosine phosphatase protein N1 (Q5I128); J5, Probable tyrosine phosphatase protein J4 (Q5I137); J3, Probable tyrosine phosphatase protein J2 (Q5I139); H5, Probable tyrosine phosphatase protein H4 (Q5I143; by sequence model); H3, Tyrosine phosphatase H3 (Q5I145; by sequence model); H2, Tyrosine phosphatase H2 (Q5I146; by sequence model)
- Monkeypox virus (MPXV): OPG106, Dual specificity protein phosphatase OPG106 (A0A7H0DN78; by similarity)
- Monodelphis domestica (Gray short-tailed opossum): DUSP29, Dual specificity phosphatase 29 (P0C593; by similarity)
- Mycobacterium bovis (strain ATCC BAA-935 / AF2122/97): ptpA, Low molecular weight protein-tyrosine phosphatase A (P65717; physiological direction left-to-right; by similarity)
- Mycobacterium tuberculosis (strain CDC 1551 / Oshkosh): ptpA, Low molecular weight protein-tyrosine phosphatase A (P9WIA0; physiological direction left-to-right; by similarity)
- Mycosarcoma maydis (Corn smut fungus) (Ustilago maydis): OCA1, Putative tyrosine-protein phosphatase OCA1 (Q4P7L6)
- Myxoma virus (strain Lausanne) (MYXV): m069L, Probable dual specificity protein phosphatase H1 homolog (Q85297; by sequence model)
- Nicotiana glauca (Glaucous tobacco) (Tree tobacco): ROLB, Protein-tyrosine phosphatase rolB (P09178)
- Nostoc commune: iphP, Tyrosine-protein phosphatase (Q05918; by sequence model)
- Orgyia pseudotsugata multicapsid polyhedrosis virus (OpMNPV): PTP-2, Tyrosine-protein phosphatase 2 (O10273; by sequence model); PTP-1, Putative tyrosine-protein phosphatase 1 (O10274)
- Oryzias latipes (Japanese rice fish) (Japanese killifish): dusp29, Dual specificity phosphatase 29 (P0C5A1; by similarity)
- Pan troglodytes (Chimpanzee): DUSP29, Dual specificity phosphatase 29 (P0C594; by similarity)
- Pongo abelii (Sumatran orangutan) (Pongo pygmaeus abelii): DUSP26, Dual specificity protein phosphatase 26 (Q5R6H6; by sequence model); PTP4A1, Protein tyrosine phosphatase type IVA 1 (Q5R7J8; by similarity); DUSP18, Dual specificity protein phosphatase 18 (Q5R8X2; by sequence model); DUSP3, Dual specificity protein phosphatase 3 (Q5RD73; by sequence model); ACP1, Low molecular weight phosphotyrosine protein phosphatase (Q5REM7; physiological direction left-to-right; by similarity)
- Pseudomonas syringae pv. tomato (strain ATCC BAA-871 / DC3000): hopD2, Effector protein hopD2 (Q79LY0; by sequence model)
- Raccoon poxvirus (RCN): OPG106, Probable dual specificity protein phosphatase OPG106 (P80994; by similarity)
- Ralstonia nicotianae (strain ATCC BAA-1114 / GMI1000) (Ralstonia solanacearum): epsP, Probable low molecular weight protein-tyrosine-phosphatase EpsP (P58596)
- Ralstonia solanacearum (Pseudomonas solanacearum): epsP, Probable low molecular weight protein-tyrosine-phosphatase EpsP (Q45408)
- Rhizobium rhizogenes (Agrobacterium rhizogenes): rolB, Protein-tyrosine phosphatase RolB (P20402); rolB, Protein-tyrosine phosphatase RolB (P49409)
- Saccharomyces cerevisiae (strain YJM789) (Baker's yeast): OCA1, Putative tyrosine-protein phosphatase OCA1 (A6ZRY1)
- Salmonella paratyphi A (strain ATCC 9150 / SARB42): sptP, Secreted effector protein SptP (Q5PEA9; by sequence model)
- Salmonella typhi: sptP, Secreted effector protein SptP (P74851; by sequence model); wzb, Low molecular weight protein-tyrosine-phosphatase Wzb (Q8Z5G5)
- Salmonella typhimurium (strain LT2 / SGSC1412 / ATCC 700720): sptP, Secreted effector protein SptP (P74873; by sequence model); wzb, Low molecular weight protein-tyrosine-phosphatase Wzb (Q9F7B2)
- Scheffersomyces stipitis (strain ATCC 58785 / CBS 6054 / NBRC 10063 / NRRL Y-11545) (Yeast) (Pichia stipitis): OCA1, Putative tyrosine-protein phosphatase OCA1 (A3LW52)
- Schizosaccharomyces pombe (strain 972 / ATCC 24843) (Fission yeast): pmp1, Tyrosine-protein phosphatase pmp1 (O13453); yvh1, Tyrosine-protein phosphatase yvh1 (O13632); cdc25, M-phase inducer phosphatase (P06652; by similarity); pyp1, Tyrosine-protein phosphatase 1 (P27574; by sequence model); pyp2, Tyrosine-protein phosphatase 2 (P32586; by sequence model); pyp3, Tyrosine-protein phosphatase 3 (P32587; by sequence model); stp1, Low molecular weight phosphotyrosine protein phosphatase (P41893); ibp1, Dual specificity phosphatase ibp1 (Q8WZK3); clp1, Tyrosine-protein phosphatase CDC14 homolog (Q9P7H1; by sequence model)
- Staphylococcus aureus (strain COL): ptpB, Low molecular weight protein-tyrosine-phosphatase PtpB (Q5HE85); ptpA, Low molecular weight protein-tyrosine-phosphatase PtpA (Q5HEP3; by similarity)
- Staphylococcus aureus (strain MRSA252): ptpB, Low molecular weight protein-tyrosine-phosphatase PtpB (Q6GEW0); ptpA, Low molecular weight protein-tyrosine-phosphatase PtpA (Q6GFH6; by similarity)
- Staphylococcus aureus (strain MSSA476): ptpB, Low molecular weight protein-tyrosine-phosphatase PtpB (Q6G7J5); ptpA, Low molecular weight protein-tyrosine-phosphatase PtpA (Q6G853; by similarity)
- Staphylococcus aureus (strain MW2): ptpB, Low molecular weight protein-tyrosine-phosphatase PtpB (Q7A0B9); ptpA, Low molecular weight protein-tyrosine-phosphatase PtpA (Q7A0I2; by similarity)
- Staphylococcus aureus (strain Mu50 / ATCC 700699): ptpB, Low molecular weight protein-tyrosine-phosphatase PtpB (Q99SE3); ptpA, Low molecular weight protein-tyrosine-phosphatase PtpA (Q99T00; by similarity)
- Staphylococcus aureus (strain N315): ptpB, Low molecular weight protein-tyrosine-phosphatase PtpB (Q7A4E1); ptpA, Low molecular weight protein-tyrosine-phosphatase PtpA (Q7A4S1; by similarity)
- Staphylococcus aureus (strain NCTC 8325 / PS 47): ptpB, Low molecular weight protein-tyrosine-phosphatase PtpB (Q2FWE3); ptpA, Low molecular weight protein-tyrosine-phosphatase PtpA (Q2FX12; by similarity)
- Staphylococcus aureus (strain USA300): ptpB, Low molecular weight protein-tyrosine-phosphatase PtpB (Q2FF13); ptpA, Low molecular weight protein-tyrosine-phosphatase PtpA (Q2FFL4; by similarity)
- Staphylococcus aureus (strain bovine RF122 / ET3-1): ptpA, Low molecular weight protein-tyrosine-phosphatase PtpA (Q2YU46; by similarity); ptpB, Low molecular weight protein-tyrosine-phosphatase PtpB (Q2YUL3)
- Staphylococcus epidermidis (strain ATCC 12228 / FDA PCI 1200): ptpB, Low molecular weight protein-tyrosine-phosphatase PtpB (Q8CNI9); ptpA, Low molecular weight protein-tyrosine-phosphatase PtpA (Q8CNQ1)
- Staphylococcus epidermidis (strain ATCC 35984 / DSM 28319 / BCRC 17069 / CCUG 31568 / BM 3577 / RP62A): ptpB, Low molecular weight protein-tyrosine-phosphatase PtpB (Q5HMA8); ptpA, Low molecular weight protein-tyrosine-phosphatase PtpA (Q5HN53)
- Staphylococcus haemolyticus (strain JCSC1435): ptpA, Low molecular weight protein-tyrosine-phosphatase PtpA (Q4L7J1); ptpB, Low molecular weight protein-tyrosine-phosphatase PtpB (Q4L7Z6)
- Staphylococcus saprophyticus subsp. saprophyticus (strain ATCC 15305 / DSM 20229 / NCIMB 8711 / NCTC 7292 / S-41): ptpA, Low molecular weight protein-tyrosine-phosphatase PtpA (Q49YS6); ptpB, Low molecular weight protein-tyrosine-phosphatase PtpB (Q49Z62)
- Streptococcus agalactiae: cpsB, Tyrosine-protein phosphatase CpsB (P0C0T7)
- Streptococcus agalactiae serotype III (strain NEM316): cpsB, Tyrosine-protein phosphatase CpsB (Q04661)
- Streptococcus agalactiae serotype Ia (strain ATCC 27591 / A909 / CDC SS700): cpsB, Tyrosine-protein phosphatase CpsB (Q3K0S8)
- Streptococcus agalactiae serotype V (strain ATCC BAA-611 / 2603 V/R): cpsB, Tyrosine-protein phosphatase CpsB (P0A364)
- Streptococcus pneumoniae: cpsB, Tyrosine-protein phosphatase CpsB (Q54518)
- Streptococcus pneumoniae serotype 4 (strain ATCC BAA-334 / TIGR4): cpsB, Tyrosine-protein phosphatase CpsB (Q9AHD4)
- Streptomyces coelicolor (strain ATCC BAA-471 / A3(2) / M145): ptpA, Low molecular weight protein-tyrosine-phosphatase (P53433)
- Styela plicata (Wrinkled sea squirt) (Ascidia plicata): STY-1, Tyrosine-protein phosphatase 1 (P28193; by sequence model); STY-2, Tyrosine-protein phosphatase 2 (P28194; by sequence model); STY-3, Tyrosine-protein phosphatase 3 (P28195; by sequence model); STY-4, Tyrosine-protein phosphatase 4 (P28196; by sequence model); STY-5, Tyrosine-protein phosphatase 5 (P28197; by sequence model); STY-6, Tyrosine-protein phosphatase 6 (P28198; by sequence model); STY-7, Tyrosine-protein phosphatase 7 (P28199; by sequence model); STY-8, Tyrosine-protein phosphatase 8 (P28200; by sequence model); STY-9, Tyrosine-protein phosphatase 9 (P28201; by sequence model); STY-10, Tyrosine-protein phosphatase 10 (P28202; by sequence model); STY-11, Tyrosine-protein phosphatase 11 (P28203; by sequence model); STY-12, Tyrosine-protein phosphatase 12 (P28204; by sequence model); STY-13, Tyrosine-protein phosphatase 13 (P28205; by sequence model); STY-14, Tyrosine-protein phosphatase 14 (P28206; by sequence model); STY-15, Tyrosine-protein phosphatase 15 (P28207; by sequence model); STY-16, Tyrosine-protein phosphatase 16 (P28208; by sequence model); STY-17, Tyrosine-protein phosphatase 17 (P28209; by sequence model); STY-18, Tyrosine-protein phosphatase 18 (P28210; by sequence model); STY-19, Tyrosine-protein phosphatase 19 (P28211; by sequence model); STY-20, Tyrosine-protein phosphatase 20 (P28212; by sequence model); STY-21, Tyrosine-protein phosphatase 21 (P28213; by sequence model); STY-22, Tyrosine-protein phosphatase 22 (P28214; by sequence model); STY-23, Tyrosine-protein phosphatase 23 (P28215; by sequence model); STY-24, Tyrosine-protein phosphatase 24 (P28216; by sequence model); STY-25, Tyrosine-protein phosphatase 25 (P28217; by sequence model); STY-26, Tyrosine-protein phosphatase 26 (P28218; by sequence model); STY-27, Tyrosine-protein phosphatase 27 (P28219; by sequence model)
- Sus scrofa (Pig): DUSP29, Dual specificity phosphatase 29 (P0C596; by similarity); ACP1, Low molecular weight phosphotyrosine protein phosphatase (P81693; physiological direction left-to-right; by similarity); CDC25C, M-phase inducer phosphatase 3 (Q29029; physiological direction left-to-right; by similarity); CDKN3, Cyclin-dependent kinase inhibitor 3 (Q9MYN5; by similarity)
- Symphalangus syndactylus (Siamang) (Hylobates syndactylus): CDC14C, Dual specificity protein phosphatase CDC14C (A6N3Q4; by sequence model)
- Synechocystis sp. (strain ATCC 27184 / PCC 6803 / Kazusa): arsC, Glutaredoxin arsenate reductase (P74313); slr0328, Putative low molecular weight protein-tyrosine-phosphatase slr0328 (Q55535)
- Takifugu rubripes (Japanese pufferfish) (Fugu rubripes): Dusp29, Dual specificity phosphatase 29 (P0C599; by similarity); eya4, Protein phosphatase EYA4 (Q9YHA1)
- Tetraodon nigroviridis (Spotted green pufferfish) (Chelonodon nigroviridis): dusp29, Dual specificity phosphatase 29 (Q4RQD3; by similarity)
- Vaccinia virus (strain Copenhagen) (VACV): OPG106, Dual specificity protein phosphatase OPG106 (P20495; by similarity)
- Variola virus: H1L, Dual specificity protein phosphatase H1 (P0DOQ6; by sequence model)
- Xenopus tropicalis (Western clawed frog) (Silurana tropicalis): dusp29, Dual specificity phosphatase 29 (A4IHU7; by similarity); dusp22, Dual specificity protein phosphatase 22 (Q5XHB2)
- Yarrowia lipolytica (strain CLIB 122 / E 150) (Yeast) (Candida lipolytica): OCA1, Putative tyrosine-protein phosphatase OCA1 (Q6C4X9)

Literature: PMID:6169552, PMID:6273884
